Regulon: CueR regulon
Organism: Shewanella sediminis HAW-EB3
Source: RegPrecise 3
Regulator type: Transcription factor
Regulation mode: activator (repressor)
Size: 2 genes in 2 operons
Method: comparative genomics reconstruction; positions are relative to the first gene's start codon
Biological process: Copper resistance
Effector: Copper ion, (Cu+)
Regulator family: MerR
Regulator locus tag: Ssed_1484
Regulog: CueR - Shewanellaceae

Regulated operons:
Operon cueR
  Site: TGTCTCCCCTAATGGGAGAGT at -81 (score 6)
  cueR (Ssed_1484): Copper-responsive transcriptional regulator, MerR family
Operon copA
  Site: ACTCTCCCATTAGGGGAGACA at -80 (score 6)
  copA (Ssed_1485): Copper-translocating P-type ATPase (EC 3.6.3.4)
